MNXR193340: enoyl-[acyl-carrier-protein] reductase (NADPH, Si-specific)

Reaction: a (2E)-10-methylundec-2-enoyl-[acp] + H(+) + NADPH = an 10-methylundecanoyl-[acp] + NADP(+)
Mass and charge balanced.
Compounds:
- a (2E)-10-methylundec-2-enoyl-[acp] (MNXM1133776; metacycM:10-Methyl-Undec-2-enoyl-ACPs), C26H45N3O9PS*2, charge -1, SMILES [*]N[C@@H](COP(=O)([O-])OCC(C)(C)[C@@H](O)C(=O)NCCC(=O)NCCSC(=O)/C=C/CCCCCCC(C)C)C([*])=O
- H(+) (MNXM1; mnx:PROTON), H, charge 1, SMILES [H+]
- NADPH (MNXM738702; chebi:57783), C21H26N7O17P3, charge -4, SMILES NC(=O)C1=CN([C@@H]2O[C@H](COP(=O)([O-])OP(=O)([O-])OC[C@H]3O[C@@H](N4C=NC5=C4N=CN=C5N)[C@H](OP(=O)([O-])[O-])[C@@H]3O)[C@@H](O)[C@H]2O)C=CC1
- an 10-methylundecanoyl-[acp] (MNXM1133778; metacycM:10-Methylundecanoyl-ACPs), C26H47N3O9PS*2, charge -1, SMILES [*]N[C@@H](COP(=O)([O-])OCC(C)(C)[C@@H](O)C(=O)NCCC(=O)NCCSC(=O)CCCCCCCCC(C)C)C([*])=O
- NADP(+) (MNXM5; chebi:58349), C21H25N7O17P3, charge -3, SMILES NC(=O)C1=CC=C[N+]([C@@H]2O[C@H](COP(=O)([O-])OP(=O)([O-])OC[C@H]3O[C@@H](N4C=NC5=C4N=CN=C5N)[C@H](OP(=O)([O-])[O-])[C@@H]3O)[C@@H](O)[C@H]2O)=C1
EC numbers: 1.3.1.10 (enoyl-[acyl-carrier-protein] reductase (NADPH, Si-specific)); 1.3.1.104 (enoyl-[acyl-carrier-protein] reductase)

The same reaction in each source database:
- MetaCyc RXN-21694: an 10-methylundecanoyl-[acp] + NADP+ <= a (2E)-10-methylundec-2-enoyl-[acp] + NADPH + H+
